Regulon: NtrC regulon
Species: Caulobacter sp. K31
Database: RegPrecise 3
Biological process: Nitrogen assimilation
Effector: Phosphorylated NtrB, signal histidine kinase
Regulator family: Fis
Regulator locus tag: Caul_2606
Regulog: NtrC - Caulobacterales
Regulator type: Transcription factor
Regulation mode: activator (repressor)
Size: 15 genes in 4 operons
Method: comparative genomics reconstruction; positions are relative to the first gene's start codon

Regulated operons:
Operon narK-nasD-nasE-nasA-cysG
  Sites: TGCTCATGCATCGTGCA at -235 (score 4.1); TGCCTGTTTGCTGAGCA at -211 (score 3.8)
  narK (Caul_2957): Nitrate/nitrite antiporter
  nasD (Caul_2956): Nitrite reductase, large subunit (EC 1.7.1.4)
  nasE (Caul_2955): Nitrite reductase, large subunit (EC 1.7.1.4) Nitrite reductase, small subunit (EC 1.7.1.4)
  nasA (Caul_2954): Assimilatory nitrate reductase, large subunit (EC:1.7.99.4)
  cysG (Caul_2953): Uroporphyrinogen-III methyltransferase (EC 2.1.1.107)
Operon glnB-glnA
  Site: TGCTCAAATTCCAGGCA at -141 (score 4.3)
  glnB (Caul_2852): Nitrogen regulatory protein P-II
  glnA (Caul_2853): Glutamine synthetase type I (EC 6.3.1.2)
Operon glnK-amtB
  Site: CGCCCAATATTTGGGCG at -201 (score 4.9)
  glnK (Caul_2171): nitrogen regulatory protein P-II
  amtB (Caul_2170): Ammonium transporter
Operon nifR3-ntrB-ntrC-ntrY-ntrX-dat
  Site: TGCATATAAAATGAGCA at -10 (score 4.9)
  nifR3 (Caul_2604): Nitrogen assimilation transcriptional regulator NtrX, Fis family
  ntrB (Caul_2605): Nitrogen regulation protein NR(II) (EC 2.7.3.-)
  ntrC (Caul_2606): Nitrogen regulation protein NR(I), Fis family
  ntrY (Caul_2607): Nitrogen regulation protein NtrY, sensor kinase (EC 2.7.3.-)
  ntrX (Caul_2608): Nitrogen assimilation transcriptional regulator NtrX, Fis family
  dat (Caul_2609): D-alanine aminotransferase (EC 2.6.1.21)
